Candidate Homo sapiens genes, from OCR of the figure and alias matching: TYRP1

Caption: The key step of kynurenine conversion to 3-hydroxykynurenine via the action of the gate-keeper enzyme kynurenine 3-monooxygenase (KMO), is highlighted.
Paper: Increased levels of 3-hydroxykynurenine parallel disease severity in human acute pancreatitis. Christos Skouras, et al. Sci Rep. 2016;6:33951. PMC5037401, Figure 1
Pathway figure: Increased levels of 3-hydroxykynurenine parallel disease severity in human acute pancreatitis
